Automatic matches of the figure's words to Homo sapiens gene names (unchecked): DNM2, JAK1, JAK3, CISH, PIM1, BCL2, MYC, OSM, PTPN2
Automatic matches of the figure's words to Mus musculus gene names (unchecked): Dnm2, Jak1, Jak3, Cish, Pim1, Bcl2, Myc, Osm, Ptpn2

Caption: Schematic representation of the IL-7R-JAK-STAT signaling pathway. The IL-7R-JAK-STAT signaling pathway is activated when interleukin-7 (IL-7) binds to the IL-7 receptor (IL-7R), which consists of IL-7Ralpha (IL-7Rα) and the common gamma chain (γc), resulting in the phosphorylation and thus activation of Janus kinase 1 (JAK1) and JAK3. Activated JAK proteins phosphorylate signal transducer and activator of transcription 5 (STAT5), and phosphorylated STAT5 homodimerizes and translocates to the nucleus where it regulates the expression of STAT5 target genes, such as BCL2, CISH, MYC, OSM and PIM1. Negative regulators of the pathway include the protein tyrosine phosphatases (PTP) non-receptor type 2 (PTPN2) and receptor type C (PTPRC, also known as CD45), as well as the large GTPase dynamin 2 (DNM2) which plays a role in the clathrin-dependent endocytosis of IL-7R.
Paper: Deregulation of the Interleukin-7 Signaling Pathway in Lymphoid Malignancies. Inge Lodewijckx, et al. Pharmaceuticals (Basel). 2021 May;14(5):443. PMC8151260, F1
Pathway figure: Deregulation of the Interleukin-7 Signaling Pathway in Lymphoid Malignancies
